Organism: Homo sapiens

Steps:

Reaction 1: Defective IKBKG (NEMO) destabilizes the association of IKBKA:IKBKB:IKBKG (via TLR)
Failed reaction: it does not take place, and no products form. Normal inputs: CHUK + TLR associated IKBKG variants + IKBKB
Compartment: cytosol
A group of hypomorphic IKBKG (NEMO) mutations has been associated with X-linked ectodermal dysplasia with immunodeficiency disorder (EDA-ID) (Döffinger R et al. 2001; Fusco F et al. 2004; Hanson EP et al. 2008).
The IKBKG molecule consists of several structural domains. The N-terminal containing a large coiled-coil motif (CC1) is responsible for the interaction with IKK kinases (Marienfeld RB et al. 2006; Rushe M et al. 2008). The C-terminal domain is composed of a coiled-coil motif (CC2, aa 251-285)3, a leucine zipper (LZ; aa 301-337), and a zinc finger motif (ZF; aa 390-410). The C-terminal domain accounts for the oligomerization and binding to Lys-63-linked polyubiquitin chains (Agou F et al. 2004; Laplantine E et al. 2009; Ngadjeua F et al. 2013). This module shows a set of selected EDA-ID associated IKBKG mutations found across the coding gene range, that have been functionally tested in response to known toll like receptors (TLR) agonists. A mutation in the N-terminal domain, required for IKK assembly, reduced but did not abolish NF-kappaB activation following lipopolysaccharide stimulation (Fusco F et al. 2004). Mutations that disrupt the C-terminal domain, required for the recruitment of upstream factors, showed lower or no NF-kappaB activation (Fusco F et al. 2004; Cordier F et al. 2008)
NEMO-deficient human 3T8 Jurkat T cell line reconstituted with a construct of missense IKBKG variant L153R or C417R showed reduced NBkB activation in response to flagellin (TLR5 agonist) (Hanson EP et al. 2008). In addition, a C417R mutation located in ZF of IKBKG abolished both LPS- and TNF-induced phosphorylation of the activation loop of IKBKB (Yang F et al. 2004). The other EDA-ID associated missense mutation in ZF, IKBKG D406V, was also found to reduce NFkB activation upon stimulation of Jurkat T cell with IL-1beta, but did not alter the ZF structure as judged by fluorescence spectroscopy and metal binding colorimetric assay (Ngadjeua F et al. 2013). Moreover, dendritic cells from patients with EDA-ID caused by a C-terminal E391* deletion of the zinc finger of NEMO and by missense mutation C417R exhibit impaired MAPK activation in response to lipopolysaccharide (TLR4 agonist)(Ma CA et al. 2011). LPS-stimulated whole blood cells derived from patient with IKBKG R173G showed reduced NFkB activation (Ku CL et al. 2007). Furthermore, TLR-mediated TNF production was validated first in peripheral blood mononuclear cells (PBMC) from healthy donors and then evaluated in PBMC from 3 IKBKG-deficient patients bearing two missense (L153A and C417Y) and one nonsense (c.1056-1118del) mutations (Deering RP and Orange JS 2006). Mean TNF responses were significantly impaired across almost all TLR ligands tested, with the exception of c.1056-1118del variant in response to TLR9 agonist, which produced means within the control donor normative range (Deering RP and Orange JS 2006). Several experimental studies on the molecular basis for the observed functional defects suggest that IKBKG deficiency causes alteration in the assembly of IKK complex due to IKBKG oligomer instability (Fusco et al. 2004; Doffinger et al. 2001; Vinolo et al. 2006). A pathogenic mutation in the ZF domain of IKBKG was also reported to affect the interaction with Lys-63 and Met-1-linked di-ubiquitin, which correlates with its ubiquitin binding defect in vivo (Ngadjeua F et al. 2013).
Where:
  TLR associated IKBKG variants = any of IKBKG L153R, IKBKG R173G, IKBKG E391*, IKBKG D406V, IKBKG C417R, IKBKG *420Wext*447, IKBKG R175P
  IKBKG *420Wext*447: with Replacement of residues 420 to 420 by WGRPVQGHCLPRTCPGPCSLRPFLPPA
Evidence (PubMed): 11242109, 18851874, 18313693, 21309033, 16950813, 16379012, 17000764, 15229184, 19763089, 18462684, 24100029, 15107419, 16426002, 14764716

Participating genes (3): CHUK, IKBKB, IKBKG

These steps make up the pathway: IKBKG deficiency causes anhidrotic ectodermal dysplasia with immunodeficiency (EDA-ID) (via TLR)
Reactome R-HSA-5603027

Part of: Defects in Toll-like Receptor Cascades

Many signaling pathways rely on the activation of nuclear factor kappa B (NFkB), which is critical for the induction of the appropriate cellular function in response to various stimuli such as inflammatory cytokines, microbial products or various types of stress (Lawrence T 2009; Hoesel B and Schmid JA 2013). The NFkB family of transcription factors is kept inactive in the cytoplasm by inhibitor of kappa B (IkB) family members (Oeckinghaus A and Ghosh S 2009). Canonical NFkB activation depends on the phosphorylation of IkB by the I kappa B kinase (IKK) complex, which contains two catalytic subunits named IKK alpha, IKK beta and a regulatory subunit named NFkB essential modulator (NEMO or IKBKG) (Rothwarf DM et al. 1998). Phosphorylation of IkB leads to K48-linked ubiquitination and proteasomal degradation of IkB, allowing translocation of NFkB factor to the nucleus, where it can activate transcription of a variety of genes participating in the immune and inflammatory response, cell adhesion, growth control, and protection against apoptosis (Collins T et al. 1995; Kaltschmidt B et al. 2000; Lawrence T 2009).
IKBKG is encoded by an X-linked gene. Null alleles of the gene are lethal in hemizygous males, whereas hypomorphic alleles typically result in the impaired NFkB signaling in patients with a broad spectrum of clinical phenotypes in terms of both developmental defects and immunodeficiency (Döffinger R et al. 2001; Hanson EP et al. 2008). Several categories of mutations affecting IKBKG have been reported in humans (Döffinger R et al. 2001; Vinolo E et al. 2006; Fusko F et al. 2008). The first category of these mutations consists of hypomorphic mutations typically involving the zinc finger domain and nearby C-terminal regions and causing hypohidrotic ectodermal dysplasia with immune deficiency (HED-ID) in males (Jain A et al. 2001; Shifera AS 2010). The second category consists of amorphic mutations causing incontinentia pigmenti (IP) in females and, generally, prenatal death in males (Aradhya S et al. 2001; Fusco F et al. 2004). The third category is composed of hypomorphic mutations involving the stop codon causing anhidrotic ectodermal dysplasia with immunodeficiency (EDA-ID), osteopetrosis and lymphedema (OL-EDA-ID) in males (Döffinger R et al. 2001). Also some patients with a defective IKBKG gene can develop immunodeficiency without ectodermal dysplasia (Orange JS et al. 2004). This module describes several EDA-ID-associated hypomorphic IKBKG mutations that have been reported to affect inflammatory responses initiated by toll like receptors (TLR).
Evidence (PubMed): 23915189, 18851874, 11242109, 9751060, 10849002, 18350553, 16379012, 15229184, 7542214, 20345847, 11590134, 20457564, 20066092, 15356572, 11224521